Type: synthetic organic

Targets:
CB1 receptor [Cnr1] (antagonist, inverse agonist; pKi 8.6; rat; PMID 19102698)
CB1 receptor [CNR1] (antagonist, inverse agonist, selective; pKi 9.1; human; PMID 19102698)

Ligand: otenabant